An enzyme

[Reaction]
- a [pre-mRNA]-containing guanosine-adenosine + H2O = a 5' hydroxy-guanosine-[pre-mRNA fragment] + a [pre-mRNA fragment]-3'-adenosine-3'-phosphate (overall reaction)
- (1a) a [pre-mRNA]-containing guanosine-adenosine + H2O = a 5' hydroxy-guanosine-[pre-mRNA fragment] + a [pre-mRNA fragment]-adenosine-2',3'-cyclophosphate
- (1b) a [pre-mRNA fragment]- adenosine-2',3'-cyclophosphate + H2O = a [pre-mRNAfragment]-3'-adenosine-3'-phosphate

[Substrates]
- [pre-mRNA]-containing guanosine-adenosine; H2O; [pre-mRNA fragment]- adenosine-2',3'-cyclophosphate

[Products]
- 5' hydroxy-guanosine-[pre-mRNA fragment]; [pre-mRNA fragment]-3'-adenosine-3'-phosphate; [pre-mRNA fragment]-adenosine-2',3'-cyclophosphate; [pre-mRNAfragment]-3'-adenosine-3'-phosphate

This enzyme is bacteriophage T4 restriction endoribonuclease RegB.
EC 4.6.1.25
Class: Lyases > Phosphorus-oxygen lyases > Phosphorus-oxygen lyases (only sub-subclass identified to date)
Systematic name: [pre-mRNA]-guanosine-adenosine 5'-hydroxy-guanosine-ribonucleotide-3'-[RNA fragment]-lyase (cyclicizing; [RNA fragment]-3'- adenosine -2',3'-cyclophosphate-forming and hydrolysing)
Also called: RegB

[Comment]
- The enzyme from bacteriophage T4 cleaves early mRNAs between Ap and Gp at one specific specific GpGpApGp site, favouring their further transition to middle-phase mRNA. The activity is enhanced by Ribosomal S1 protein. The enzyme catalyses a two-stage endonucleolytic cleavage. The first reaction produces 5'-hydroxy-phosphooligonucletides and 3'-phosphooligonucleotides ending with 2',3'-cyclic phosphodiester, which are released from the enzyme. The enzyme then hydrolyses these cyclic compounds in a second reaction that takes place only when all the susceptible 3',5'-phosphodiester bonds have been cyclised. The second reaction is a reversal of the first reaction using the hydroxyl group of water instead of the 5'-hydroxyl group of ribose. The overall process is that of a phosphorus-oxygen lyase followed by hydrolysis to form the 3'-nucleotides.

[Orthologs]
- Straboviridae restriction endoribonuclease (regB, K05345)

[History]
- EC 4.6.1.25 created 2020

[References]
- Sanson B et al. Endoribonuclease RegB from bacteriophage T4 is necessary for the degradation of early but not middle or late mRNAs. J Mol Biol 297:1063-74 (2000) PMID:10764573
- Saida F et al. The phage T4 restriction endoribonuclease RegB: a cyclizing enzyme that requires  two histidines to be fully active. Nucleic Acids Res 31:2751-8 (2003) PMID:12771201
- Odaert B et al. Structural and functional studies of RegB, a new member of a family of sequence-specific ribonucleases involved in mRNA inactivation on the ribosome. J Biol Chem 282:2019-28 (2007) PMID:17046813
